Organism: Homo sapiens

Ligands in cell-cell communication lists:
1. GAL (Galanin peptides): listed by Baccin 2019 (via LIANA), CellChatDB (via LIANA), CellChatDB v2, CellPhoneDB (via LIANA), CellPhoneDB v5, CellTalkDB, Cellinker (via LIANA), ConnectomeDB2025, Guide to Pharmacology (via LIANA), HPMR (via LIANA), LIANA consensus, LRdb, NicheNet v1, NicheNet v2, OmniPath ligrecextra, Pavlicev 2017, Ramilowski 2015, connectomeDB2020, iTALK; GALANIN signalling; secreted signaling; KEGG: hsa04080; Signaling by Galanin; ligand-receptor; secreted ligand; literature supported; stimulation; PMID 9722565, 9832121, 9880084
2. GALP (Galanin-like peptide): listed by Baccin 2019 (via LIANA), CellChatDB v2, CellPhoneDB (via LIANA), CellPhoneDB v5, CellTalkDB, Cellinker (via LIANA), ConnectomeDB2025, LIANA consensus, LRdb, NicheNet v1, NicheNet v2, OmniPath ligrecextra, Pavlicev 2017, Ramilowski 2015, connectomeDB2020, iTALK; GALANIN signalling; secreted signaling; Signaling by Galanin; ligand-receptor; secreted ligand; literature supported; stimulation; PMID 23233848, 9832121, 15944009
3. SPX (Spexin): listed by ConnectomeDB2025, Guide to Pharmacology (via LIANA), ICELLNET v2, LIANA consensus, NicheNet v2, connectomeDB2020; Hormone; secreted ligand; PMID 30305242, 24517231
4. (-)-Morphine: listed by MetaLinksDB; metabolite binding; score 382
5. 2-Arachidonyl Glycerol ether: listed by MetaLinksDB; metabolite binding; score 281; score 270
6. AGT (Angiotensinogen): listed by NicheNet v1; predicted
7. ANXA1 (Annexin A1): listed by NicheNet v1; predicted
8. APLN (Apelin): listed by NicheNet v1; predicted
9. APP (Amyloid-beta precursor protein): listed by NicheNet v1; predicted
10. Acetaldehyde: listed by MetaLinksDB; metabolite binding; score 322
11. Acetylcholine: listed by MetaLinksDB; metabolite binding; score 962; metabolite activation
12. Adenosine: listed by MetaLinksDB; metabolite binding; score 921
13. Alfentanil: listed by MetaLinksDB; metabolite binding; score 273
14. Amitriptyline: listed by MetaLinksDB; metabolite binding; score 286
15. Amoxapine: listed by MetaLinksDB; metabolite binding; score 214
16. Amphetamine: listed by MetaLinksDB; metabolite binding; score 275
17. Anandamide: listed by MetaLinksDB; metabolite binding; score 211
18. C3 (Complement C3): listed by NicheNet v1; predicted
19. C5 (Complement C5): listed by NicheNet v1; predicted
20. CCL19 (C-C motif chemokine 19): listed by NicheNet v1; predicted
21. CCL20 (C-C motif chemokine 20): listed by NicheNet v1; predicted
22. CCL21 (C-C motif chemokine 21): listed by NicheNet v1; predicted
23. CCL25 (C-C motif chemokine 25): listed by NicheNet v1; predicted
24. CCL27 (C-C motif chemokine 27): listed by NicheNet v1; predicted
25. CCL28 (C-C motif chemokine 28): listed by NicheNet v1; predicted
26. CCL5 (C-C motif chemokine 5): listed by NicheNet v1; predicted
27. CORT (Cortistatin): listed by NicheNet v1; predicted
28. CXCL10 (C-X-C motif chemokine 10): listed by NicheNet v1; predicted
29. CXCL11 (C-X-C motif chemokine 11): listed by NicheNet v1; predicted
30. CXCL12 (Stromal cell-derived factor 1): listed by NicheNet v1; predicted
31. CXCL13 (C-X-C motif chemokine 13): listed by NicheNet v1; predicted
32. CXCL16 (C-X-C motif chemokine 16): listed by NicheNet v1; predicted
33. CXCL2 (C-X-C motif chemokine 2): listed by NicheNet v1; predicted
34. CXCL3 (C-X-C motif chemokine 3): listed by NicheNet v1; predicted
35. CXCL5 (C-X-C motif chemokine 5): listed by NicheNet v1; predicted
36. CXCL6 (C-X-C motif chemokine 6): listed by NicheNet v1; predicted
37. CXCL9 (C-X-C motif chemokine 9): listed by NicheNet v1; predicted
38. Carvedilol: listed by MetaLinksDB; metabolite binding; score 274
39. Chlorpromazine: listed by MetaLinksDB; metabolite binding; score 267
40. Ciprofloxacin: listed by MetaLinksDB; metabolite binding; score 282
41. Clenbuterol: listed by MetaLinksDB; metabolite binding; score 276
42. Cyclohexylamine: listed by MetaLinksDB; metabolite binding; score 307
43. D-Mannose: listed by MetaLinksDB; metabolite binding; score 322
44. Desipramine: listed by MetaLinksDB; metabolite binding; score 398
45. Dopamine: listed by MetaLinksDB; metabolite binding; score 925
46. Glycine: listed by MetaLinksDB; metabolite binding; score 342
47. HEBP1 (Heme-binding protein 1): listed by NicheNet v1; predicted
48. Histamine: listed by MetaLinksDB; metabolite binding; score 935; metabolite activation
49. INSL5 (Insulin-like peptide INSL5): listed by NicheNet v1; predicted
50. KNG1 (Kininogen-1): listed by NicheNet v1; predicted
51. MG(0:0/20:4(5Z,8Z,11Z,14Z)/0:0): listed by MetaLinksDB; metabolite binding; score 910
52. NMS (Neuromedin-S): listed by NicheNet v1; predicted
53. NMU (Neuromedin-U): listed by NicheNet v1; predicted
54. NPB (Neuropeptide B): listed by NicheNet v1; predicted
55. NPW (Neuropeptide W): listed by NicheNet v1; predicted
56. NPY (Pro-neuropeptide Y): listed by NicheNet v1; predicted
57. Norepinephrine: listed by MetaLinksDB; metabolite binding; score 940
58. Nortriptyline: listed by MetaLinksDB; metabolite binding; score 286
59. Oxymetazoline: listed by MetaLinksDB; metabolite binding; score 270
60. PA(16:0/16:0): listed by MetaLinksDB; metabolite binding; score 322
61. PDYN (Proenkephalin-B): listed by NicheNet v1; predicted
62. PE(16:0/16:0): listed by MetaLinksDB; metabolite binding; score 322
63. PENK (Proenkephalin-A): listed by NicheNet v1; predicted
64. PF4 (Platelet factor 4): listed by NicheNet v1; predicted
65. PMCH (Pro-MCH): listed by NicheNet v1; predicted
66. PNOC (Prepronociceptin): listed by NicheNet v1; predicted
67. POMC (Pro-opiomelanocortin): listed by NicheNet v1; predicted
68. PPBP (Platelet basic protein): listed by NicheNet v1; predicted
69. PPY (Pancreatic polypeptide prohormone): listed by NicheNet v1; predicted
70. PYY (Peptide YY): listed by NicheNet v1; predicted
71. Palmitic acid: listed by MetaLinksDB; metabolite binding; score 467; metabolite activation
72. Polyoxyethylene 40 monostearate: listed by MetaLinksDB; metabolite binding; score 287
73. Prazosin: listed by MetaLinksDB; metabolite binding; score 366
74. Prostaglandin E1: listed by MetaLinksDB; metabolite binding; score 271
75. Prostaglandin E2: listed by MetaLinksDB; metabolite binding; score 928
76. RLN3 (Relaxin-3): listed by NicheNet v1; predicted
77. Retinal: listed by MetaLinksDB; metabolite binding; score 322
78. SAA1 (Serum amyloid A-1 protein): listed by NicheNet v1; predicted
79. SST (Somatostatin): listed by NicheNet v1; predicted
80. Serotonin: listed by MetaLinksDB; metabolite binding; score 928
81. Tamsulosin: listed by MetaLinksDB; metabolite binding; score 325
82. Thioproperazine: listed by MetaLinksDB; metabolite binding; score 275
83. Thymidine: listed by MetaLinksDB; metabolite binding; score 205
84. Trazodone: listed by MetaLinksDB; metabolite binding; score 209
85. Trehalose: listed by MetaLinksDB; metabolite binding; score 322
86. Valsartan: listed by MetaLinksDB; metabolite binding; score 417; metabolite activation
87. beta-Ionone: listed by MetaLinksDB; metabolite binding; score 322

Receptor: GALR3
Protein name: Galanin receptor type 3